Reaction: GDP + diphosphate = Guanosine 3,5-bis(diphosphate) + H2O
Not balanced or not checked.

The same reaction in each source database:
- BiGG: H2O H2O + Guanosine 3,5-bis(diphosphate) = GDP C10H12N5O11P2 + Diphosphate

Names: PpGpp phosphohydrolase

Source identifiers: BiGG PpGppP
MetaNetX MNXR103389
